Kinetic measurements of one enzymatic reaction
Bacillus brevis: aromatic-amino-acid transaminase (EC 2.6.1.57). Source: Purification and properties of the aromatic amino acid aminotransferase from gramicidin S-producing Bacillus brevis (PMID 2440856).
  forward direction; pH 8; Km(Pyruvate) 0.0088 M, concentration(L-Phenylalanine) 0.05 M
Saccharomyces cerevisiae: aromatic-amino-acid transaminase (EC 2.6.1.57), ARO9 (P38840). Source: Tryptophan degradation in Saccharomyces cerevisiae: characterization of two aromatic aminotransferases (PMID 6763508).
  forward direction; cofactor Pyridoxal phosphate

Reaction: Pyruvate + L-Phenylalanine <-> L-Alanine + Phenylpyruvate (SABIO-RK)